LEFTY1: pathway-derived functional interactions
Reactome functional interaction network. Organism: Homo sapiens.

LEFTY1 inhibits (-) [inhibition, same complex, shared input] ACVR1B, ACVR1C, ACVR2A, ACVR2B, CFC1, CRIPTO, NODAL.
LEFTY1 inhibits (-) [inhibition] GDF1.
LEFTY1 is functionally linked, without direction, to [same reaction] CER1.